# pyruvate:NADP+ 2-oxidoreductase (CoA-acetylating)
KEGG reaction R00210

Equation
Pyruvate + CoA + NADP+ <=> Acetyl-CoA + CO2 + NADPH + H+

Compounds
  NADPH (C00005, C21H30N7O17P3)
  NADP+ (C00006, C21H29N7O17P3)
  CoA (C00010, C21H36N7O16P3S)
  CO2 (C00011, CO2)
  Pyruvate (C00022, C3H4O3)
  Acetyl-CoA (C00024, C23H38N7O17P3S)
  H+ (C00080, H)

Substrate-product pairs
  NADPH / NADP+ (RC00001)
  CoA / Acetyl-CoA (RC00004)
  Pyruvate / Acetyl-CoA (RC02742)

Enzymes
  pyruvate dehydrogenase (NADP+) (EC 1.2.1.51)

Cross-references
  RHEA: 17428
